Pathway figure: Potential Role of RP105 in Regulation of Inflammation and Osteoclastogenesis During Inflammatory Diseases
Paper: The Potential Role of RP105 in Regulation of Inflammation and Osteoclastogenesis During Inflammatory Diseases. Zhou Fan, et al. Front Cell Dev Biol. 2021;9:713254. PMC8369417, F6
Automatic matches of the figure's words to Homo sapiens gene names (unchecked): LYN, CD19, BTK, TEC, NFATC1, BLNK, MYD88
Automatic matches of the figure's words to Mus musculus gene names (unchecked): Lyn, Cd19, Btk, Ifna, Tec, Nfatc1, Blnk, Myd88

Caption: RP105 activates MyD88-independent manner of CD19 + B lymphocyte and promote CD19+ B lymphocyte to derive into osteoclast. RP105/CD19 initiates Lyn activation and phosphorylation then promotes MyD88-independent osteoclast different manner of CD19+ B lymphocyte via two major pathways: (1) promote IκBα to promote NF-κB signaling (; ), activate JNK, MEK/ERK to promote MAPKs signaling pathway (; ; ), as well as activate Akt to promote PI3K-Akt signaling pathway though a Vav-associated manner (); (2) activate PI3K 110δ to inhibit IFN-α and promote PI3K-Akt signaling pathway through Btk-associated manner (). At the same time, Btk also directly promote osteoclastogenesis though Ca2+signaling pathway, however, Lyn also inhibit PLCγ-mediated Ca2+signaling (; ). As a result, the regulate signaling axis of osteoclastogenesis in CD19+ B lymphocyte remain to be further discussed. Figure was created using BioRender.com.
